Prostaglandin D2
Homo sapiens, Comparative Toxicogenomics Database, MeSH D015230

Prostaglandin D2 results in increased cleavage of protein:
- ARHGDIB, PARP1 (PMID 15843042)

Prostaglandin D2 results in increased activity of protein:
- CASP3 (PMID 15843042)
- PTGDR2 (PMID 11801628)

Prostaglandin D2 affects the localization of protein:
- PPARG (PMID 23220503)

Prostaglandin D2 results in increased expression of mRNA:
- PPARGC1A (PMID 23056435)

Prostaglandin D2 results in increased expression of protein:
- TG (PMID 11078701)

Interactions in context:
- AKR1C3 protein results in decreased metabolism of Prostaglandin D2 (PMID 20036328)
- [AKR1C3 protein results in decreased metabolism of Prostaglandin D2] which results in decreased chemical synthesis of 9-deoxy-delta-9-prostaglandin D2 (PMID 20036328)
- AKR1C3 protein results in decreased susceptibility to Prostaglandin D2 (PMID 20036328)
- AKR1C3 protein results in increased metabolism of Prostaglandin D2 (PMID 19010312)
- AKR1C3 protein results in increased reduction of Prostaglandin D2 (PMID 20036328)
- [AKR1C3 protein results in increased reduction of Prostaglandin D2] which results in increased chemical synthesis of Dinoprost (PMID 20036328)
- Medroxyprogesterone Acetate inhibits the reaction [[AKR1C3 protein results in increased metabolism of Prostaglandin D2] which results in increased abundance of Dinoprost] (PMID 19997560)
- [Medroxyprogesterone Acetate inhibits the reaction [[AKR1C3 protein results in increased metabolism of Prostaglandin D2] which results in increased abundance of Dinoprost]] which results in increased abundance of 15-deoxy-delta(12,14)-prostaglandin J2 (PMID 19997560)
- APP protein modified form results in increased secretion of Prostaglandin D2 (PMID 28721267)
- CNB 001 inhibits the reaction [APP protein modified form results in increased secretion of Prostaglandin D2] (PMID 28721267)
- Dronabinol inhibits the reaction [APP protein modified form results in increased secretion of Prostaglandin D2] (PMID 28721267)
- L 685458 inhibits the reaction [APP protein modified form results in increased secretion of Prostaglandin D2] (PMID 28721267)
- IL1B protein results in increased abundance of Prostaglandin D2 (PMID 19751497)
- Indomethacin inhibits the reaction [[Lipopolysaccharides co-treated with IL1B protein co-treated with TNF protein] results in increased abundance of Prostaglandin D2] (PMID 12743569)
- [Lipopolysaccharides co-treated with IL1B protein co-treated with TNF protein] results in increased abundance of Prostaglandin D2 (PMID 12743569)
- Resveratrol inhibits the reaction [IL1B protein results in increased abundance of Prostaglandin D2] (PMID 19751497)
- 4-(5H-dibenzo(a,d)cyclohepten-5-ylidene)-1-(4-(2H-tetrazol-5-yl)butyl)piperidine inhibits the reaction [amorolfine inhibits the reaction [[Poly I-C co-treated with IL4 protein] results in decreased secretion of Prostaglandin D2]] (PMID 23688403)
- 4-(5H-dibenzo(a,d)cyclohepten-5-ylidene)-1-(4-(2H-tetrazol-5-yl)butyl)piperidine inhibits the reaction [butenafine inhibits the reaction [[Poly I-C co-treated with IL4 protein] results in decreased secretion of Prostaglandin D2]] (PMID 23688403)
- 4-(5H-dibenzo(a,d)cyclohepten-5-ylidene)-1-(4-(2H-tetrazol-5-yl)butyl)piperidine inhibits the reaction [Itraconazole inhibits the reaction [[Poly I-C co-treated with IL4 protein] results in decreased secretion of Prostaglandin D2]] (PMID 23688403)
- 4-(5H-dibenzo(a,d)cyclohepten-5-ylidene)-1-(4-(2H-tetrazol-5-yl)butyl)piperidine inhibits the reaction [Ketoconazole inhibits the reaction [[Poly I-C co-treated with IL4 protein] results in decreased secretion of Prostaglandin D2]] (PMID 23688403)
- 4-(5H-dibenzo(a,d)cyclohepten-5-ylidene)-1-(4-(2H-tetrazol-5-yl)butyl)piperidine inhibits the reaction [luliconazole inhibits the reaction [[Poly I-C co-treated with IL4 protein] results in decreased secretion of Prostaglandin D2]] (PMID 23688403)
- 4-(5H-dibenzo(a,d)cyclohepten-5-ylidene)-1-(4-(2H-tetrazol-5-yl)butyl)piperidine inhibits the reaction [Terbinafine inhibits the reaction [[Poly I-C co-treated with IL4 protein] results in decreased secretion of Prostaglandin D2]] (PMID 23688403)
- amorolfine inhibits the reaction [[Poly I-C co-treated with IL4 protein] results in decreased secretion of Prostaglandin D2] (PMID 23688403)
- butenafine inhibits the reaction [[Poly I-C co-treated with IL4 protein] results in decreased secretion of Prostaglandin D2] (PMID 23688403)
- Itraconazole inhibits the reaction [[Poly I-C co-treated with IL4 protein] results in decreased secretion of Prostaglandin D2] (PMID 23688403)
- Ketoconazole inhibits the reaction [[Poly I-C co-treated with IL4 protein] results in decreased secretion of Prostaglandin D2] (PMID 23688403)
- luliconazole inhibits the reaction [[Poly I-C co-treated with IL4 protein] results in decreased secretion of Prostaglandin D2] (PMID 23688403)
- [Poly I-C co-treated with IL4 protein] results in decreased secretion of Prostaglandin D2 (PMID 23688403)
- Terbinafine inhibits the reaction [[Poly I-C co-treated with IL4 protein] results in decreased secretion of Prostaglandin D2] (PMID 23688403)
- LYPLA2 protein results in increased hydrolysis of Prostaglandin D2 analog (PMID 25301951)
- Prostaglandin D2 affects the localization of and results in increased expression of PPARG protein (PMID 23943857)
- 13,14-dihydro-15-ketoprostaglandin D2 inhibits the reaction [Prostaglandin D2 binds to PTGDR protein] (PMID 9579725)
- 15-deoxy-delta(12,14)-prostaglandin J2 inhibits the reaction [Prostaglandin D2 binds to PTGDR protein] (PMID 9579725)
- 15-Hydroxy-11 alpha,9 alpha-(epoxymethano)prosta-5,13-dienoic Acid inhibits the reaction [Prostaglandin D2 binds to PTGDR protein] (PMID 9579725)
- 9-deoxy-delta-9-prostaglandin D2 inhibits the reaction [Prostaglandin D2 binds to PTGDR protein] (PMID 9579725)
- adenosine 5'-O-(3-thiotriphosphate) inhibits the reaction [Prostaglandin D2 binds to PTGDR protein] (PMID 9579725)
- Adenylyl Imidodiphosphate inhibits the reaction [Prostaglandin D2 binds to PTGDR protein] (PMID 9579725)
- Alprostadil inhibits the reaction [Prostaglandin D2 binds to PTGDR protein] (PMID 9579725)
- BW 245C inhibits the reaction [Prostaglandin D2 binds to PTGDR protein] (PMID 9579725)
- BW A868C inhibits the reaction [Prostaglandin D2 binds to PTGDR protein] (PMID 9579725)
- delta(12)-prostaglandin J(2) inhibits the reaction [Prostaglandin D2 binds to PTGDR protein] (PMID 9579725)
- Dinoprost inhibits the reaction [Prostaglandin D2 binds to PTGDR protein] (PMID 9579725)
- Dinoprostone inhibits the reaction [Prostaglandin D2 binds to PTGDR protein] (PMID 9579725)
- Guanosine 5'-O-(3-Thiotriphosphate) inhibits the reaction [Prostaglandin D2 binds to PTGDR protein] (PMID 9579725)
- Guanylyl Imidodiphosphate inhibits the reaction [Prostaglandin D2 binds to PTGDR protein] (PMID 9579725)
- Iloprost inhibits the reaction [Prostaglandin D2 binds to PTGDR protein] (PMID 9579725)
- L 644698 inhibits the reaction [Prostaglandin D2 binds to PTGDR protein] (PMID 9579725)
- Prostaglandin D2 binds to and results in increased activity of PTGDR protein (PMID 27636113, 9579725)
- ZK 110841 inhibits the reaction [Prostaglandin D2 binds to PTGDR protein] (PMID 9579725)
- Endocannabinoids inhibits the reaction [Prostaglandin D2 binds to and results in increased activity of PTGDR2 protein] (PMID 30102254)
- Prostaglandin D2 binds to and results in increased activity of PTGDR2 protein (PMID 16256979, 30102254)
- ramatroban inhibits the reaction [Prostaglandin D2 binds to and results in increased activity of PTGDR2 protein] (PMID 16256979)
- Prostaglandin D2 binds to and results in increased activity of PTGER2 protein (PMID 27636113)
- Prostaglandin D2 promotes the reaction [TSHB protein results in increased expression of TG protein] (PMID 11078701)
- TNF protein results in increased abundance of Prostaglandin D2 (PMID 1993070)

Effects on cell and tissue processes:
- 2-chloro-5-nitrobenzanilide inhibits the reaction [Prostaglandin D2 results in increased apoptotic DNA fragmentation], in Lung, Cell Line, Tumor (PMID 23220503)
- 2-chloro-5-nitrobenzanilide inhibits the reaction [Prostaglandin D2 results in increased apoptotic DNA fragmentation], in Lung, Tumor Cells, Cultured (PMID 23220503)
- Prostaglandin D2 results in increased apoptotic DNA fragmentation, in Lung, Cell Line, Tumor (PMID 23220503)
- Prostaglandin D2 results in increased apoptotic DNA fragmentation, in Lung, Tumor Cells, Cultured (PMID 23220503)
- Prostaglandin D2 binds to and results in increased cAMP biosynthetic process, in HEK293 Cells (PMID 9579725)
- [Prostaglandin D2 results in increased activity of PTGDR protein] which results in increased cAMP biosynthetic process, in HEK293 Cells (PMID 27636113)
- [Prostaglandin D2 results in increased activity of PTGER2 protein] which results in increased cAMP biosynthetic process, in HEK293 Cells (PMID 27636113)
- Prostaglandin D2 inhibits the reaction [15-deoxyprostaglandin J2 results in decreased cell population proliferation], in Lung, Tumor Cells, Cultured (PMID 23220503)
- Prostaglandin D2 inhibits the reaction [Indomethacin promotes the reaction [TNF protein results in increased cell population proliferation]], in Fibroblasts, Cell Line (PMID 1993070)
- Prostaglandin D2 results in decreased cell population proliferation, in Lung, Cell Line, Tumor (PMID 23220503)
- Prostaglandin D2 results in decreased cell population proliferation, in Lung, Tumor Cells, Cultured (PMID 23220503)
- Prostaglandin D2 inhibits the reaction [APP protein modified form results in decreased cellular metabolic process], in Neurons, Cell Line, Tumor (PMID 28721267)
- [Colistin results in increased mast cell degranulation] which results in increased secretion of Prostaglandin D2, in Mast Cells, Cell Line (PMID 31132327)
- [Polymyxin B results in increased mast cell degranulation] which results in increased secretion of Prostaglandin D2, in Mast Cells, Cell Line (PMID 31132327)
- [Prostaglandin D2 results in increased activity of PTGDR protein] promotes the reaction [CTNNB1 protein results in increased positive regulation of DNA-binding transcription factor activity], in HEK293 Cells (PMID 27636113)
- [Prostaglandin D2 results in increased activity of PTGER2 protein] promotes the reaction [CTNNB1 protein results in increased positive regulation of DNA-binding transcription factor activity], in HEK293 Cells (PMID 27636113)
- 4-(5H-dibenzo(a,d)cyclohepten-5-ylidene)-1-(4-(2H-tetrazol-5-yl)butyl)piperidine inhibits the reaction [[butenafine results in increased positive regulation of prostaglandin secretion] which results in increased secretion of Prostaglandin D2], in Foreskin, Keratinocytes, Cells, Cultured (PMID 24471457)
- [amorolfine results in increased positive regulation of prostaglandin secretion] which results in increased secretion of Prostaglandin D2, in Foreskin, Keratinocytes, Cells, Cultured (PMID 23688403, 24471457)
- [butenafine results in increased positive regulation of prostaglandin secretion] which results in increased secretion of Prostaglandin D2, in Foreskin, Keratinocytes, Cells, Cultured (PMID 23688403, 24471457)
- [Itraconazole results in increased positive regulation of prostaglandin secretion] which results in increased secretion of Prostaglandin D2, in Foreskin, Keratinocytes, Cells, Cultured (PMID 23688403, 24471457)
- [Ketoconazole results in increased positive regulation of prostaglandin secretion] which results in increased secretion of Prostaglandin D2, in Foreskin, Keratinocytes, Cells, Cultured (PMID 23688403, 24471457)
- [luliconazole results in increased positive regulation of prostaglandin secretion] which results in increased secretion of Prostaglandin D2, in Foreskin, Keratinocytes, Cells, Cultured (PMID 23688403, 24471457)
- [Terbinafine results in increased positive regulation of prostaglandin secretion] which results in increased secretion of Prostaglandin D2, in Foreskin, Keratinocytes, Cells, Cultured (PMID 23688403, 24471457)
